Candidate Mus musculus genes, from OCR of the figure and alias matching: Pepc, Anth, Comp, fa

Caption: The “C→C” conversion pathway of scytonemin biosynthesis. The direct precursors for scytonemin synthesis are Trp and p-Hpp, and the substrates for these two metabolites are PEP and E4P. Metabolite abbreviations: RuBP, ribulose-1,5-bisphosphat; Ru5P, ribulose-5-phosphate; Xu5P, xylulose-5-phosphate; GAP, glyceraldehyde-3-phosphate; 6PGN, 6-phosphate gluconate; G6P, glucose-6-phosphate; E4P, erythrose-4-phosphate. 3PGA, 3-phosphoglycerat; PEP, phosphoenolpyruvate; PYR, pyruvate; ACoA, acetyl-CoA; OAA, oxaloacetate; CA, Citrate; iosCA, iso-citrate; 2-OG, alpha-ketoglutarate; MA, malate; FA, fumarate; SuA, succinyl CoA. DAHP, 3-deoxy-D-arabino-heptulosonate-7-phosphate; DHQ, 3-dehydroquinate; DHS, 3-dehydroshikimate; SA, shikimate; S3P, SA-3-phosphate; EPSP, 5-enolpyruvyl-shikimate 3-phosphate; CHA, chorismate; 4-DG, 4-deoxygadusol; MAAs, mycosporine-like amino acids; Anth, anthranilate; Trp, tryptophan; Prep, prephenate; p-HPP, p-hydroxyphenylpyruvate; Phe, phenylalanine; Tyr, tyrosine; PheP, phenylpyruvate; Arog, arogenate. Indol-3-P, indole-3 pyruvate; Comp 1, intermediate compound 1; Comp 2, intermediate compound 2. Enzyme abbreviations: RuBisCO, ribulose-1,5-bisphosphate carboxylase/oxygenase; PEPc, PEP carboxylase.
Paper: Biotechnological Production of the Sunscreen Pigment Scytonemin in Cyanobacteria: Progress and Strategy. Xiang Gao, et al. Mar Drugs. 2021 Mar;19(3):129. PMC7997468, F5
Pathway figure: “C→C” conversion pathway of scytonemin biosynthesis
